Reaction: (9Z,12Z,15Z)-octadecatrienoyl-CoA (MNXM1104785) + malonyl-CoA (MNXM1106093) + 3 H(+) (MNXM1) + 2 NADPH (MNXM738702) = (11Z,14Z,17Z)-eicosatrienoyl-CoA (MNXM1363913) + CO2 (MNXM13) + 2 NADP(+) (MNXM5) + CoA (MNXM727276) + H2O (WATER)
Mass and charge balanced.
Compounds:
- (9Z,12Z,15Z)-octadecatrienoyl-CoA (MNXM1104785; chebi:74034), C39H60N7O17P3S, charge -4, SMILES CC/C=C\C/C=C\C/C=C\CCCCCCCC(=O)SCCNC(=O)CCNC(=O)[C@H](O)C(C)(C)COP(=O)([O-])OP(=O)([O-])OC[C@H]1O[C@@H](N2C=NC3=C2N=CN=C3N)[C@H](O)[C@@H]1OP(=O)([O-])[O-]
- malonyl-CoA (MNXM1106093; chebi:57384), C24H33N7O19P3S, charge -5, SMILES CC(C)(COP(=O)([O-])OP(=O)([O-])OC[C@H]1O[C@@H](N2C=NC3=C2N=CN=C3N)[C@H](O)[C@@H]1OP(=O)([O-])[O-])[C@@H](O)C(=O)NCCC(=O)NCCSC(=O)CC(=O)[O-]
- H(+) (MNXM1; mnx:PROTON), H, charge 1, SMILES [H+]
- NADPH (MNXM738702; chebi:57783), C21H26N7O17P3, charge -4, SMILES NC(=O)C1=CN([C@@H]2O[C@H](COP(=O)([O-])OP(=O)([O-])OC[C@H]3O[C@@H](N4C=NC5=C4N=CN=C5N)[C@H](OP(=O)([O-])[O-])[C@@H]3O)[C@@H](O)[C@H]2O)C=CC1
- (11Z,14Z,17Z)-eicosatrienoyl-CoA (MNXM1363913; chebi:74328), C41H64N7O17P3S, charge -4, SMILES CC/C=C\C/C=C\C/C=C\CCCCCCCCCC(=O)SCCNC(=O)CCNC(=O)[C@H](O)C(C)(C)COP(=O)([O-])OP(=O)([O-])OC[C@H]1O[C@@H](N2C=NC3=C2N=CN=C3N)[C@H](O)[C@@H]1OP(=O)([O-])[O-]
- CO2 (MNXM13; chebi:16526), CO2, charge 0, SMILES O=C=O
- NADP(+) (MNXM5; chebi:58349), C21H25N7O17P3, charge -3, SMILES NC(=O)C1=CC=C[N+]([C@@H]2O[C@H](COP(=O)([O-])OP(=O)([O-])OC[C@H]3O[C@@H](N4C=NC5=C4N=CN=C5N)[C@H](OP(=O)([O-])[O-])[C@@H]3O)[C@@H](O)[C@H]2O)=C1
- CoA (MNXM727276; chebi:57287), C21H32N7O16P3S, charge -4, SMILES CC(C)(COP(=O)([O-])OP(=O)([O-])OC[C@H]1O[C@@H](N2C=NC3=C2N=CN=C3N)[C@H](O)[C@@H]1OP(=O)([O-])[O-])[C@@H](O)C(=O)NCCC(=O)NCCS
- H2O (WATER; mnx:WATER), H2O, charge 0, SMILES [H]O[H]

The same reaction in each source database:
- ModelSEED: 2 NADPH + 3 H+ + Malonyl-CoA + alpha-Linolenoyl-CoA = H2O + 2 NADP + CoA + CO2 + (11Z,14Z,17Z)-icosa-11,14,17-trienoyl-CoA

Names: RXN-11676.c
EC numbers: 2.3.1.119 (Transferred entry: 1.1.1.330, 1.3.1.93, 2.3.1.199 and 4.2.1.134)
Source identifiers: ModelSEED rxn22044
MetaNetX MNXR176130
